Pathway figure: MiRNA-mediated gene regulation involved in two functional pathways in the early stage of KIRC and KIRP (miRNAs: pink diamonds; genes: ellipses)
Paper: Dynamic and Modularized MicroRNA Regulation and Its Implication in Human Cancers. Jiang Shu, et al. Sci Rep. 2017;7:13356. PMC5645395, F5
Candidate Homo sapiens genes, from OCR of the figure and alias matching: MYC, TP53, JAK2, PTEN, NRAS, CREBBP, EP300, ATM, STAG2

Caption: MiRNA-mediated gene regulation involved in two functional pathways in the early stage of KIRC and KIRP (miRNAs: pink diamonds; genes: ellipses). (A) PI3K-Akt Signaling Pathway; (B) Cell Cycle Pathway. Purple nodes denote the common genes between KIRC and KIRP; pink diamonds with red border indicate the common miRNA regulators; green ellipses are the condition-specific cancer genes.
